alpha-di-N-acetylchitobiose + H2O = N-acetyl-beta-D-glucosamine + N-acetyl-alpha-D-glucosamine
Rhea reaction RHEA:85211

Left side:
- alpha-di-N-acetylchitobiose [N-acetyl-β-D-glucosaminyl-(1→4)-N-acetyl-α-D-glucosamine]: CHEBI:50672; formula C16H28N2O11, charge 0; SMILES CC(=O)N[C@@H]1[C@@H](O)[C@H](O[C@@H]2O[C@H](CO)[C@@H](O)[C@H](O)[C@H]2NC(C)=O)[C@@H](CO)O[C@@H]1O
- H2O [water]: CHEBI:15377; formula H2O, charge 0; SMILES O
Right side:
- N-acetyl-beta-D-glucosamine [N-acetyl-β-D-glucosamine]: CHEBI:28009; formula C8H15NO6, charge 0; SMILES CC(=O)N[C@@H]1[C@@H](O)[C@H](O)[C@@H](CO)O[C@H]1O
- N-acetyl-alpha-D-glucosamine [N-acetyl-α-D-glucosamine]: CHEBI:44278; formula C8H15NO6, charge 0; SMILES CC(=O)N[C@@H]1[C@@H](O)[C@H](O)[C@@H](CO)O[C@@H]1O
Reaction SMILES (left to right): CC(=O)N[C@@H]1[C@@H](O)[C@H](O[C@@H]2O[C@H](CO)[C@@H](O)[C@H](O)[C@H]2NC(C)=O)[C@@H](CO)O[C@@H]1O.[H]O[H]>>CC(=O)N[C@@H]1[C@@H](O)[C@H](O)[C@@H](CO)O[C@H]1O.CC(=O)N[C@@H]1[C@@H](O)[C@H](O)[C@@H](CO)O[C@@H]1O
Status: approved, chemically balanced.

Enzymes curated in Swiss-Prot (4 proteins, 4 organisms):
- Homo sapiens (Human): CTBS, Di-N-acetylchitobiase (Q01459; physiological direction left-to-right; experimental; PMID:16794344)
- Mus musculus (Mouse): Ctbs, Di-N-acetylchitobiase (Q8R242; physiological direction left-to-right; experimental; PMID:32799730)
- Bos taurus (Bovine): CTBS, Di-N-acetylchitobiase (Q01458; physiological direction left-to-right; by similarity)
- Rattus norvegicus (Rat): Ctbs, Di-N-acetylchitobiase (Q01460; physiological direction left-to-right; by similarity)

Literature: PMID:32799730, PMID:16794344
